Organism: Homo sapiens
Source: CancerGeneCensus, role

Members (31):
1. ARNT, BCL11B, BIRC3, CBL, CIC, CREBBP, ELF4, ESR1, FOXO1, FOXO3, FOXO4, HOXA11, HOXA9, IKZF3, IRF4, MRTFA, NFKB2, NOTCH1, NTRK1, PAX5, PRKAR1A, RUNX1, RUNX1T1, STAT5B, SUZ12, TBL1XR1, TCF3, TET1, TP53, TRIM24, WT1

Category: TSG;fusion;oncogene